indole-3-yl-acetyl-myo-inositol 3-L-arabinoside (cpd27273) in ModelSEED biochemistry

formula C21H27NO11, charge 0, mass 469.0; SMILES O=C(Cc1c[nH]c2ccccc12)O[C@@H]1[C@H](O)[C@H](O)[C@@H](O)[C@H](O)[C@H]1O[C@H]1OC[C@H](O)[C@H](O)[C@H]1O; InChIKey RSJCNPKYAYZLFB-POJWULBDSA-N

Synonyms: (indol-3-yl)acetyl-myo-inositol L-arabinoside; indole-3-yl-acetyl-myo-inositol L-arabinoside

MetaCyc INDOL-YLACETYL-MYO-INOSITOL-ARABINOSIDE

Formed in:
- Indole-3-acetyl-myo-inositol + UDP-L-ARABINOSE <=> UDP + H+ + indole-3-yl-acetyl-myo-inositol 3-L-arabinoside (rxn17624, EC 2.4.2.34)
- UDP-L-arabinose + Indole-3-acetyl-myo-inositol <=> UDP + H+ + indole-3-yl-acetyl-myo-inositol 3-L-arabinoside (rxn47784, EC 2.4.2.34)